A lipid-related gene of Arabidopsis thaliana (LIPID MAPS Proteome Database).

GO component: anchored component of membrane (TAS)
Domains: Bifunctional inhibitor/plant lipid transfer protein/seed storage helical domain

Together, these records describe LTPG25, bifunctional inhibitor/lipid-transfer protein/seed storage 2S albumin superfamily protein (Arabidopsis thaliana).